Data on one enzyme class from the literature (BRENDA) (part 16 of 17)

Enzyme: EC 2.7.11.17: Ca2+/calmodulin-dependent protein kinase.
Names used:
- calcium/calmodulin-dependent protein kinase II; Saccharomyces cerevisiae, Rattus norvegicus, Mus musculus, Sus scrofa, Homo sapiens, Drosophila melanogaster, Laodelphax striatellus, Sogatella furcifera, Nilaparvata lugens [Ohya 1991, Pausch 1991, Song 2004, Robison 2005, Tsui 2005, Mehren 2004, Li 2005, Zhen 2004, House 2007, Takeda 2007, Tsui 2006, Slonimsky 2006, Chen 2008, Grueter 2008, Mizutani 2008, Backs 2008, Sanchez-Blazquez 2008, Jiang 2008, Salzano 2012, Wang 2019]
- calcium/calmodulin-dependent protein kinase II delta; Homo sapiens [Masaoka 2008]
- calcium/calmodulin-dependent protein kinase II-alpha; Mus musculus [Zhang 2008]
- calcium/calmodulin-dependent protein kinase IIalpha; Rattus norvegicus [Wang 2008a]
- calcium/calmodulin-dependent protein kinase IIbeta; Xenopus laevis [Robison 2005]
- calcium/calmodulin-dependent protein kinase IV; Mus musculus, Homo sapiens, Cavia porcellus [Anderson 2004, Chow 2005, Wang 2008c, Vibert 2008, Choi 2013, Naz 2016a, Jameel 2017]
- calcium/calmodulin-dependent protein kinase IV/protein serine/threonine phosphatase 2A signaling complex; Mus musculus [Anderson 2004]
- calcium/calmodulin-dependent protein kinase type 2; Mus musculus [Kool 2016]
- calcium/calmodulin-dependent protein kinase type I; Schizosaccharomyces pombe, Homo sapiens, Rattus norvegicus [Wood 2002, Haribabu 1995, Cho 1994, Goldberg 1996, Picciotto 1993, Rasmussen 2000]
- calcium/calmodulin-dependent protein kinase type II alpha chain; Homo sapiens, Rattus norvegicus, Mus musculus, Drosophila melanogaster [Boeckmann 2003, Hanley 1987, Lin 1987, Sunyer 1990, Thiel 1988, Bayer 1996, Hanley 1989, Cho 1991, Griffith 1993, Ohsako 1993]
- calcium/calmodulin-dependent protein kinase type II beta chain; Homo sapiens, Rattus norvegicus, Mus musculus [Boeckmann 2003, Bennett 1987, Karls 1992]
- calcium/calmodulin-dependent protein kinase type II delta chain; Rattus norvegicus, Homo sapiens [Schworer 1993, Tobimatsu 1989, Tombes 1997, Hoch 1999]
- calcium/calmodulin-dependent protein kinase type II gamma chain; Mus musculus, Rattus norvegicus [Boeckmann 2003, Tobimatsu 1988, Zhou 1994]
- calcium/calmodulin-dependent protein kinase type IV catalytic chain; Mus musculus, Rattus norvegicus, Homo sapiens [Jones 1991, Sikela 1987, Sikela 1989, Means 1991, Bland 1994, Kitani 1994, Mosialos 1994]
- calcium/calmodulin-dependent serine protein kinase; Homo sapiens, Mus musculus [Nafzger 2016, Bele 2016]
- calcium/calmodulin-dependent serine/threonine-protein kinase; Malus domestica [Watillon 1993, Watillon 1995]
- calmodulin kinase I; Mus musculus, Rattus norvegicus [Schmitt 2005]
- calmodulin kinase IV; Gallus gallus [Perez-Garcia 2008]
- calmodulin-dependent protein kinase; Physarum polycephalum, Homo sapiens [Nakamura 2005, Shimizu 2008]
- calmodulin-dependent protein kinase IV; Homo sapiens [Pan 2005]
- Calspermin; Rattus norvegicus [Ono 1989]
- CaM kinase; Saccharomyces cerevisiae, Parastagonospora nodorum, Homo sapiens [Ohya 1991, Solomon 2006, Shimizu 2008]
- CaM kinase Gr; Rattus norvegicus [Ohmstede 1991]
- CaM kinase IG; Homo sapiens, Mus musculus [Takemoto-Kimura 2003]
- CaM kinase II; Drosophila melanogaster, Rattus norvegicus, Electrophorus electricus, Homo sapiens, Xenopus laevis, Mammalia [Yamauchi 2005, Valverde 2005, Yamamoto 2005, Fang 2005, Perry 2007, Deguchi 2008]
- CaM kinase IIalpha; Homo sapiens, Rattus norvegicus [Yamamoto 2005]
- CaM-activated enzyme CaM kinase II; Xenopus laevis [Perry 2007]
- CaM-dependent kinase; Nicotiana tabacum [Ma 2004]
- CaM-dependent protein kinase; Physarum polycephalum, Homo sapiens [Nakamura 2005, Shimizu 2008]
- CaM-dependent protein kinase I; Rattus norvegicus [Song 2004]
- CaM-dependent protein kinase II; Rattus norvegicus [Song 2004]
- Cam-II PK; eukaryota [Kemp 1991]
- CaM-K I; Mus musculus, Homo sapiens, Rattus norvegicus [Rodriguez-Mora 2005b]
- CaM-K Ialpha; Rattus norvegicus [Song 2004]
- CaM-K II; Mus musculus, Homo sapiens, Rattus norvegicus [Rodriguez-Mora 2005b]
- CaM-K IIalpha; Rattus norvegicus [Song 2004]
- CaM-K IV; Mus musculus, Homo sapiens, Rattus norvegicus [Rodriguez-Mora 2005b, Song 2004]
- CaM-K1delta; Homo sapiens [Ishikawa 2003]
- CaM-KI; Homo sapiens, Xenopus laevis [Rodriguez-Mora 2005a, Saneyoshi 2003]
- CaM-KI LiKbeta; Xenopus laevis [Saneyoshi 2003]
- CaM-KIalpha; Xenopus laevis [Saneyoshi 2003]
- CaM-KII; Homo sapiens [Rodriguez-Mora 2005a]
- CaM-kinase I; Mus musculus, Homo sapiens, Rattus norvegicus [Rodriguez-Mora 2005b, Saneyoshi 2008]
- CaM-kinase II; Mus musculus, Homo sapiens, Rattus norvegicus [Rodriguez-Mora 2005b]
- CaM-kinase III; Mus musculus, Homo sapiens, Rattus norvegicus [Rodriguez-Mora 2005b]
- CaM-kinase IV; Mus musculus, Homo sapiens, Rattus norvegicus [Rodriguez-Mora 2005b]
- CaM-KIV (multifunctional enzyme); Homo sapiens [Matsumoto 2008a]
- CaM-KKbeta3; Homo sapiens [Ishikawa 2003]
- CaMK; Physarum polycephalum, Nicotiana tabacum, Mus musculus, Homo sapiens, Candida albicans, Coprinopsis cinerea [Nakamura 2005, Ma 2004, Wang 2008c, Monteiro 2008, Kukimoto-Niino 2011, Ding 2014, Yamashita 2018]
- CaMK II; Homo sapiens, Rattus norvegicus [Rochlitz 2000, Zhen 2004]
- CaMK IIalpha; Homo sapiens [Huynh 2011]
- CaMK IIbeta; Homo sapiens [Huynh 2011]
- CaMK IIdelta; Homo sapiens [Huynh 2011]
- CaMK IIgamma; Homo sapiens [Huynh 2011]
- CaMK IV; Cavia porcellus [Vibert 2008]
- camk-1; Neurospora crassa [Kumar 2014]
- Camk-2; Mus musculus, Neurospora crassa [Karls 1992, Kumar 2014]
- camk-3; Neurospora crassa [Kumar 2014]
- camk-4; Neurospora crassa [Kumar 2014]
- CaMK-like CREB kinase-III; Homo sapiens, Mus musculus [Takemoto-Kimura 2003]
- CaMK1; Nicotiana tabacum [Ma 2004]
- CaMK2; Homo sapiens [Rong 2019]
- CAMK2B; Mus musculus [Kool 2016]
- Camk2g; Mus musculus [Medvedev 2014]
- CAMK4; Homo sapiens [Hoda 2016]
- CamkG; Rattus norvegicus [Nishimura 2003]
- CaMKI; Mammalia, Homo sapiens, Rattus norvegicus, Mus musculus, Oryctolagus cuniculus [Johnson 1996, Haribabu 1995, Nishimura 2003, Schmitt 2005, Maier 2007, Witczak 2007, Kamata 2007a, Kamata 2007b]
- CaMKI (isozyme); Homo sapiens, Mus musculus [Ishida 2008, Gaines 2008]
- CaMKIalpha; Rattus norvegicus [Takemoto-Kimura 2003, Fujiwara 2016]
- CaMKIG; Homo sapiens, Mus musculus [Takemoto-Kimura 2003]
- CaMKIgamma; Homo sapiens, Mus musculus, Rattus norvegicus [Takemoto-Kimura 2003, Nishimura 2003]
- CaMKII; eukaryota, Mammalia, Rattus norvegicus, Mus musculus, Homo sapiens, Sus scrofa, Oryctolagus cuniculus, Drosophila melanogaster, Xenopus laevis, Gallus gallus, Cavia porcellus, Caenorhabditis elegans, Laodelphax striatellus, Sogatella furcifera, Nilaparvata lugens [Hunter 1995, Kemp 1994, Toscano 2005, Zhang 2004, Oh 2004, Tsui 2005, Yamagata 2004, Mehren 2004, Schmitt 2005, Hudmon 2005, Li 2005, Xu 2004, House 2007, Perry 2007, Robison 2007, Li 2006, Takeda 2007, Maier 2007, Mattiazzi 2007, Tsui 2006, Wagner 2006, Calderilla-Barbosa 2006, Ishiguro 2006, Ishiguro 2007, Slonimsky 2006]

References:
[Boeckmann 2003] Boeckmann, B.; Bairoch, A.; Apweiler, R.; Blatter, M.C.; Estreicher, A.; Gasteiger, E.; Martin M.J.; Michoud, K.; O'Donovan, C.; Phan, I.; Pilbout, S.; Schneider, M. The SWISS-PROT protein knowledgebase and its supplement TrEMBL (2003), Nucleic Acids Res., 31, 365-370.
[Hunter 1995] Hunter, T. Protein kinases and phosphatases: the yin and yang of protein phosphorylation and signaling (1995), Cell, 80, 225-236.
[Kemp 1994] Kemp, B.E.; Parker, M.W.; Hu, S.; Tiganis, T.; House, C. Substrate and pseudosubstrate interactions with protein kinases: determinants of specificity (1994), Trends Biochem. Sci., 19, 440-444.
[Johnson 1996] Johnson, L.N.; Noble, M.E.M.; Owen, D.J. Active and inactive protein kinases: structural basis for regulation (1996), Cell, 85, 149-158.
[Kemp 1991] Kemp, B.E.; Pearson, R.B.; House, M. Pseudosubstrate-based peptide inhibitors (1991), Methods Enzymol., 201, 287-304.
[Wood 2002] Wood, V.; Gwilliam, R.; Rajandream, M.A.; Lyne, M.; Lyne, R.; et al. The genome sequence of Schizosaccharomyces pombe (2002), Nature, 415, 871-880.
[Bennett 1987] Bennett, M.K.; Kennedy, M.B. Deduced primary structure of the beta subunit of brain type II Ca2+/calmodulin-dependent protein kinase determined by molecular cloning (1987), Proc. Natl. Acad. Sci. USA, 84, 1794-1798.
[Jones 1991] Jones, D.A.; Glod, J.; Wilson-Shaw, D.; Hahn, W.E.; Sikela, J.M. cDNA sequence and differential expression of the mouse Ca2+/calmodulin-dependent protein kinase IV gene (1991), FEBS Lett., 289, 105-109.
[Sikela 1987] Sikela, J.M.; Hahn, W.E. Screening an expression library with a ligand probe: isolation and sequence of a cDNA corresponding to a brain calmodulin-binding protein (1987), Proc. Natl. Acad. Sci. USA, 84, 3038-3042.
[Sikela 1989] Sikela, J.M.; Law, M.L.; Kao, F.T.; Hartz, J.A.; Wei, Q.; Hahn, W.E. Chromosomal localization of the human gene for brain Ca2+/calmodulin-dependent protein kinase type IV (1989), Genomics, 4, 21-27.
[Hanley 1987] Hanley, R.M.; Means, A.R.; Ono, T.; Kemp, B.E.; Burgin, K.E.; Waxham, N.; Kelly, P.T. Functional analysis of a complementary DNA for the 50-kilodalton subunit of calmodulin kinase II (1987), Science, 237, 293-297.
[Lin 1987] Lin, C.R.; Kapiloff, M.S.; Durgerian, S.; Tatemoto, K.; Russo, A.F.; Hanson, P.; Schulman, H.; Rosenfeld, M.G. Molecular cloning of a brain-specific calcium/calmodulin-dependent protein kinase (1987), Proc. Natl. Acad. Sci. USA, 84, 5962-5966.
[Sunyer 1990] Sunyer, T.; Sahyoun, N. Sequence analysis and DNA-protein interactions within the 5' flanking region of the Ca2+/calmodulin-dependent protein kinase II alpha-subunit gene (1990), Proc. Natl. Acad. Sci. USA, 87, 278-282.
[Thiel 1988] Thiel, G.; Czernik, A.J.; Gorelick, F.; Nairn, A.C.; Greengard, P. Ca2+/calmodulin-dependent protein kinase II: identification of threonine-286 as the autophosphorylation site in the alpha subunit associated with the generation of Ca2+-independent activity (1988), Proc. Natl. Acad. Sci. USA, 85, 6337-6341.
[Tobimatsu 1988] Tobimatsu, T.; Kameshita, I.; Fujisawa, H. Molecular cloning of the cDNA encoding the third polypeptide (gamma) of brain calmodulin-dependent protein kinase II (1988), J. Biol. Chem., 263, 16082-16086.
[Zhou 1994] Zhou, Z.L.; Ikebe, M. New isoforms of Ca2+/calmodulin-dependent protein kinase II in smooth muscle (1994), Biochem. J., 299, 489-495.
[Bayer 1996] Bayer, K.U.; Lohler, J.; Harbers, K. An alternative, nonkinase product of the brain-specifically expressed Ca2+/calmodulin-dependent kinase II alpha isoform gene in skeletal muscle (1996), Mol. Cell. Biol., 16, 29-36.
[Hanley 1989] Hanley, R.M.; Payne, M.E.; Cruzalegui, F.; Christenson, M.A.; Means, A.R. Sequence of the cDNA for the alpha subunit of calmodulin kinase II from mouse brain (1989), Nucleic Acids Res., 17, 3992.
[Means 1991] Means, A.R.; Cruzalegui, F.; LeMagueresse, B.; Needleman, D.S.; Slaughter, G.R.; Ono, T. A novel Ca2+/calmodulin-dependent protein kinase and a male germ cell-specific calmodulin-binding protein are derived from the same gene (1991), Mol. Cell. Biol., 11, 3960-3971.
[Ohmstede 1991] Ohmstede, C.A.; Bland, M.M.; Merrill, B.M.; Sahyoun, N. Relationship of genes encoding Ca2+/calmodulin-dependent protein kinase Gr and calspermin: a gene within a gene (1991), Proc. Natl. Acad. Sci. USA, 88, 5784-5788.
[Ono 1989] Ono, T.; Slaughter, G.R.; Cook, R.G.; Means, A.R. Molecular cloning sequence and distribution of rat calspermin, a high affinity calmodulin-binding protein (1989), J. Biol. Chem., 264, 2081-2087.
[Schworer 1993] Schworer, C.M.; Rothblum, L.I.; Thekkumkara, T.J.; Singer, H.A. Identification of novel isoforms of the delta subunit of Ca2+/calmodulin-dependent protein kinase II. Differential expression in rat brain and aorta (1993), J. Biol. Chem., 268, 14443-14449.
[Tobimatsu 1989] Tobimatsu, T.; Fujisawa, H. Tissue-specific expression of four types of rat calmodulin-dependent protein kinase II mRNAs (1989), J. Biol. Chem., 264, 17907-17912.
[Ohya 1991] Ohya, Y.; Kawasaki, H.; Suzuki, K.; Londesborough, J.; Anraku, Y. Two yeast genes encoding calmodulin-dependent protein kinases. Isolation, sequencing and bacterial expressions of CMK1 and CMK2 (1991), J. Biol. Chem., 266, 12784-12794.
[Pausch 1991] Pausch, M.H.; Kaim, D.; Kunisawa, R.; Admon, A.; Thorner, J. Multiple Ca2+/calmodulin-dependent protein kinase genes in a unicellular eukaryote (1991), EMBO J., 10, 1511-1522.
[Karls 1992] Karls, U.; Muller, U.; Gilbert, D.J.; Copeland, N.G.; Jenkins, N.A.; Harbers, K. Structure, expression, and chromosome location of the gene for the beta subunit of brain-specific Ca2+/calmodulin-dependent protein kinase II identified by transgene integration in an embryonic lethal mouse mutant (1992), Mol. Cell. Biol., 12, 3644-3652.
[Cho 1991] Cho, K.O.; Wall, J.B.; Pugh, P.C.; Ito, M.; Mueller, S.A.; Kennedy, M.B. The alpha subunit of type II Ca2+/calmodulin-dependent protein kinase is highly conserved in Drosophila (1991), Neuron, 7, 439-450.
[Griffith 1993] Griffith, L.C.; Greenspan, R.J. The diversity of calcium/calmodulin-dependent protein kinase II isoforms in Drosophila is generated by alternative splicing of a single gene (1993), J. Neurochem., 61, 1534-1537.
[Ohsako 1993] Ohsako, S.; Nishida, Y.; Ryo, H.; Yamauchi, T. Molecular characterization and expression of the Drosophila Ca2+/calmodulin-dependent protein kinase II gene. Identification of four forms of the enzyme generated from a single gene by alternative splicing (1993), J. Biol. Chem., 268, 2052-2062.
[Watillon 1993] Watillon, B.; Kettmann, R.; Boxus, P.; Burny, A. A calcium/calmodulin-binding serine/threonine protein kinase homologous to the mammalian type II calcium/calmodulin-dependent protein kinase is expressed in plant cells (1993), Plant Physiol., 101, 1381-1384.
[Watillon 1995] Watillon, B.; Kettmann, R.; Boxus, P.; Burny, A. Structure of a calmodulin-binding protein kinase gene from apple (1995), Plant Physiol., 108, 847-848.
[Rochlitz 2000] Rochlitz, H.; Voigt, A.; Lankat-Buttgereit, B.; Goke, B.; Heimberg, H.; Nauck, M.A.; Schiemann, U.; Schatz, H.; Pfeiffer, A.F. Cloning and quantitative determination of the human Ca2+/calmodulin-dependent protein kinase II (CaMK II) isoforms in human beta cells (2000), Diabetologia, 43, 465-473.
[Tombes 1997] Tombes, R.M.; Krystal, G.W. Identification of novel human tumor cell-specific CaMK-II variants (1997), Biochim. Biophys. Acta, 1355, 281-292.
[Hoch 1999] Hoch, B.; Meyer, R.; Hetzer, R.; Krause, E.G.; Karczewski, P. Identification and expression of delta-isoforms of the multifunctional Ca2+/calmodulin-dependent protein kinase in failing and nonfailing human myocardium (1999), Circ. Res., 84, 713-721.
[Haribabu 1995] Haribabu, B.; Hook, S.S.; Selbert, M.A.; Goldstein, E.G.; Tomhave, E.D.; Edelman, A.M.; Snyderman, R.; Means, A.R. Human calcium-calmodulin dependent protein kinase I: cDNA cloning, domain structure and activation by phosphorylation at threonine-177 by calcium-calmodulin dependent protein kinase I kinase (1995), EMBO J., 14, 3679-3686.
[Bland 1994] Bland, M.M.; Monroe, R.S.; Ohmstede, C.A. The cDNA sequence and characterization of the Ca2+/calmodulin-dependent protein kinase-Gr from human brain and thymus (1994), Gene, 142, 191-197.
[Kitani 1994] Kitani, T.; Okuno, S.; Fujisawa, H. cDNA cloning and expression of human calmodulin-dependent protein kinase IV (1994), J. Biochem., 115, 637-640.
[Mosialos 1994] Mosialos, G.; Hanissian, S.H.; Jawahar, S.; Vara, L.; Kieff, E.; Chatila, T.A. A Ca2+/calmodulin-dependent protein kinase, CaM kinase-Gr, expressed after transformation of primary human B lymphocytes by Epstein-Barr virus (EBV) is induced by the EBV oncogene LMP1 (1994), J. Virol., 68, 1697-1705.
[Cho 1994] Cho, F.S.; Phillips, K.S.; Bogucki, B.; Weaver, T.E. Characterization of a rat cDNA clone encoding calcium/calmodulin-dependent protein kinase I (1994), Biochim. Biophys. Acta, 1224, 156-160.
[Goldberg 1996] Goldberg, J.; Nairn, A.C.; Kuriyan, J. Structural basis for the autoinhibition of calcium/calmodulin-dependent protein kinase I (1996), Cell, 84, 875-887.
[Picciotto 1993] Picciotto, M.R.; Czernik, A.J.; Nairn, A.C. Calcium/calmodulin-dependent protein kinase I. cDNA cloning and identification of autophosphorylation site (1993), J. Biol. Chem., 268, 26512-26521.
[Rasmussen 2000] Rasmussen, C.D. Cloning of a calmodulin kinase I homologue from Schizosaccharomyces pombe (2000), J. Biol. Chem., 275, 685-690.
[Nakamura 2005] Nakamura, A.; Hanyuda, Y.; Okagaki, T.; Takagi, T.; Kohama, K. A calmodulin-dependent protein kinase from lower eukaryote Physarum polycephalum (2005), Biochem. Biophys. Res. Commun., 328, 838-844.
[Yamauchi 2005] Yamauchi, T. Neuronal Ca2+/calmodulin-dependent protein kinase II - discovery, progress in a quarter of a century, and perspective: implication for learning and memory (2005), Biol. Pharm. Bull., 28, 1342-1354.
[Toscano 2005] Toscano, C.D.; O'Callaghan, J.P.; Guilarte, T.R. Calcium/calmodulin-dependent protein kinase II activity and expression are altered in the hippocampus of Pb2+-exposed rats (2005), Brain Res., 1044, 51-58.
[Rodriguez-Mora 2005a] Rodriguez-Mora, O.G.; LaHair, M.M.; McCubrey, J.A.; Franklin, R.A. Calcium/calmodulin-dependent kinase I and calcium/calmodulin-dependent kinase kinase participate in the control of cell cycle progression in MCF-7 human breast cancer cells (2005), Cancer Res., 65, 5408-5416.
[Zhang 2004] Zhang, T.; Brown, J.H. Role of Ca2+/calmodulin-dependent protein kinase II in cardiac hypertrophy and heart failure (2004), Cardiovasc. Res., 63, 476-486.
[Saneyoshi 2003] Saneyoshi, T.; Kume, S.; Mikoshiba, K. Calcium/calmodulin-dependent protein kinase I in Xenopus laevis (2003), Comp. Biochem. Physiol. B, 134B, 499-507.
[Pan 2005] Pan, F.; Means, A.R.; Liu, J.O. Calmodulin-dependent protein kinase IV regulates nuclear export of Cabin1 during T-cell activation (2005), EMBO J., 24, 2104-2113.
[Rodriguez-Mora 2005b] Rodriguez-Mora, O.; LaHair, M.M.; Howe, C.J.; McCubrey, J.A.; Franklin, R.A. Calcium/calmodulin-dependent protein kinases as potential targets in cancer therapy (2005), Expert Opin. Ther. Targets, 9, 791-808.
[Ishikawa 2003] Ishikawa, Y.; Tokumitsu, H.; Inuzuka, H.; Murata-Hori, M.; Hosoya, H.; Kobayashi, R. Identification and characterization of novel components of a Ca2+/calmodulin-dependent protein kinase cascade in HeLa cells (2003), FEBS Lett., 550, 57-63.
[Song 2004] Song, T.; Hatano, N.; Horii, M.; Tokumitsu, H.; Yamaguchi, F.; Tokuda, M.; Watanabe, Y. Calcium/calmodulin-dependent protein kinase I inhibits neuronal nitric-oxide synthase activity through serine 741 phosphorylation (2004), FEBS Lett., 570, 133-137.
[Takemoto-Kimura 2003] Takemoto-Kimura, S.; Terai, H.; Takamoto, M.; Ohmae, S.; Kikumura, S.; Segi, E.; Arakawa, Y.; Furuyashiki, T.; Narumiya, S.; Bito, H. Molecular cloning and characterization of CLICK-III/CaMKIg, a novel membrane-anchored neuronal Ca2+/calmodulin-dependent protein kinase (CaMK) (2003), J. Biol. Chem., 278, 18597-18605.
[Oh 2004] Oh, J.S.; Manzerra, P.; Kennedy, M.B. Regulation of the neuron-specific Ras GTPase-activating protein, synGAP, by Ca2+/calmodulin-dependent protein kinase II (2004), J. Biol. Chem., 279, 17980-17988.
[Anderson 2004] Anderson, K.A.; Noeldner, P.K.; Reece, K.; Wadzinski, B.E.; Means, A.R. Regulation and function of the calcium/calmodulin-dependent protein kinase IV/protein serine/threonine phosphatase 2A signaling complex (2004), J. Biol. Chem., 279, 31708-31716.
[Chow 2005] Chow, F.A.; Anderson, K.A.; Noeldner, P.K.; Means, A.R. The autonomous activity of calcium/calmodulin-dependent protein kinase IV is required for its role in transcription (2005), J. Biol. Chem., 280, 20530-20538.
[Valverde 2005] Valverde, R.H.; Tortelote, G.G.; Lemos, T.; Mintz, E.; Vieyra, A. Ca2+/calmodulin-dependent protein kinase II is an essential mediator in the coordinated regulation of electrocyte Ca2+-ATPase by calmodulin and protein kinase A (2005), J. Biol. Chem., 280, 30611-30618.
[Robison 2005] Robison, A.J.; Bass, M.A.; Jiao, Y.; MacMillan, L.B.; Carmody, L.C.; Bartlett, R.K.; Colbran, R.J. Multivalent interactions of calcium/calmodulin-dependent protein kinase II with the postsynaptic density proteins NR2B, densin-180, and alpha-actinin-2 (2005), J. Biol. Chem., 280, 35329-35336.
[Tsui 2005] Tsui, J.; Inagaki, M.; Schulman, H. Calcium/calmodulin-dependent protein kinase II (CaMKII) localization acts in concert with substrate targeting to create spatial restriction for phosphorylation (2005), J. Biol. Chem., 280, 9210-9216.
[Nishimura 2003] Nishimura, H.; Sakagami, H.; Uezu, A.; Fukunaga, K.; Watanabe, M.; Kondo, H. Cloning, characterization and expression of two alternatively splicing isoforms of Ca2+/calmodulin-dependent protein kinase Ig in the rat brain (2003), J. Neurochem., 85, 1216-1227.
[Yamagata 2004] Yamagata, Y.; Obata, K. Ca2+/calmodulin-dependent protein kinase II is reversibly autophosphorylated, inactivated and made sedimentable by acute neuronal excitation in rats in vivo (2004), J. Neurochem., 91, 745-754.
[Yamamoto 2005] Yamamoto, H.; Hiragami, Y.; Murayama, M.; Ishizuka, K.; Kawahara, M.; Takashima, A. Phosphorylation of tau at serine 416 by Ca2+/calmodulin-dependent protein kinase II in neuronal soma in brain (2005), J. Neurochem., 94, 1438-1447.
[Mehren 2004] Mehren, J.E.; Griffith, L.C. Calcium-independent calcium/calmodulin-dependent protein kinase II in the adult Drosophila CNS enhances the training of pheromonal cues (2004), J. Neurosci., 24, 10584-10593.
[Schmitt 2005] Schmitt, J.M.; Guire, E.S.; Saneyoshi, T.; Soderling, T.R. Calmodulin-dependent kinase kinase/calmodulin kinase I activity gates extracellular-regulated kinase-dependent long-term potentiation (2005), J. Neurosci., 25, 1281-1290.
[Hudmon 2005] Hudmon, A.; Lebel, E.; Roy, H.; Sik, A.; Schulman, H.; Waxham, M.N.; De Koninck, P. A mechanism for Ca2+/calmodulin-dependent protein kinase II clustering at synaptic and nonsynaptic sites based on self-association (2005), J. Neurosci., 25, 6971-6983.
[Li 2005] Li, H.; Aluko, R.E. Kinetics of the inhibition of calcium/calmodulin-dependent protein kinase II by pea protein-derived peptides (2005), J. Nutr. Biochem., 16, 656-662.
[Zhen 2004] Zhen, X.; Goswami, S.; Abdali, S.A.; Gil, M.; Bakshi, K.; Friedman, E. Regulation of cyclin-dependent kinase 5 and calcium/calmodulin-dependent protein kinase II by phosphatidylinositol-linked dopamine receptor in rat brain (2004), Mol. Pharmacol., 66, 1500-1507.
[Fang 2005] Fang, L.; Wu, J.; Zhang, X.; Lin, Q.; Willis, W.D. Calcium/calmodulin dependent protein kinase II regulates the phosphorylation of cyclic AMP-responsive element-binding protein of spinal cord in rats following noxious stimulation (2005), Neurosci. Lett., 374, 1-4.
[Ma 2004] Ma, L.; Liang, S.; Jones, R.L.; Lu, Y.T. Characterization of a novel calcium/calmodulin-dependent protein kinase from tobacco (2004), Plant Physiol., 135, 1280-1293.
[Xu 2004] Xu, G.Y.; Huang, L.Y. Ca2+/calmodulin-dependent protein kinase II potentiates ATP responses by promoting trafficking of P2X receptors (2004), Proc. Natl. Acad. Sci. USA, 101, 11868-11873.
[House 2007] House, S.J.; Ginnan, R.G.; Armstrong, S.E.; Singer, H.A. Calcium/calmodulin-dependent protein kinase II-delta isoform regulation of vascular smooth muscle cell proliferation (2007), Am. J. Physiol. Cell Physiol., 292, C2276-C2287.
[Perry 2007] Perry, C.; Le, H.; Grichtchenko, I.I. ANG II and calmodulin/CaMKII regulate surface expression and functional activity of NBCe1 via separate means (2007), Am. J. Physiol. Renal Physiol., 293, F68-F77.
[Robison 2007] Robison, A.J.; Winder, D.G.; Colbran, R.J.; Bartlett, R.K. Oxidation of calmodulin alters activation and regulation of CaMKII (2007), Biochem. Biophys. Res. Commun., 356, 97-101.
[Li 2006] Li, B.; Dedman, J.R.; Kaetzel, M.A. Nuclear Ca2+/calmodulin-dependent protein kinase II in the murine heart (2006), Biochim. Biophys. Acta, 1763, 1275-1281.
[Takeda 2007] Takeda, H.; Kitaoka, Y.; Hayashi, Y.; Kumai, T.; Munemasa, Y.; Fujino, H.; Kobayashi, S.; Ueno, S. Calcium/calmodulin-dependent protein kinase II regulates the phosphorylation of CREB in NMDA-induced retinal neurotoxicity (2007), Brain Res., 1184, 306-3015.
[Maier 2007] Maier, L.S.; Bers, D.M. Role of Ca2+/calmodulin-dependent protein kinase (CaMK) in excitation-contraction coupling in the heart (2007), Cardiovasc. Res., 73, 631-640.
[Mattiazzi 2007] Mattiazzi, A.; Vittone, L.; Mundina-Weilenmann, C. Ca2+/calmodulin-dependent protein kinase: a key component in the contractile recovery from acidosis (2007), Cardiovasc. Res., 73, 648-656.
[Witczak 2007] Witczak, C.A.; Fujii, N.; Hirshman, M.F.; Goodyear, L.J. Ca2+/calmodulin-dependent protein kinase kinase-alpha regulates skeletal muscle glucose uptake independent of AMP-activated protein kinase and Akt activation (2007), Diabetes, 56, 1403-1409.
[Tsui 2006] Tsui, J.; Malenka, R.C. Substrate localization creates specificity in calcium/calmodulin-dependent protein kinase II signaling at synapses (2006), J. Biol. Chem., 281, 13794-13804.
[Wagner 2006] Wagner, S.; Dybkova, N.; Rasenack, E.C.; Jacobshagen, C.; Fabritz, L.; Kirchhof, P.; Maier, S.K.; Zhang, T.; Hasenfuss, G.; Brown, J.H.; Bers, D.M.; Maier, L.S. Ca2+/calmodulin-dependent protein kinase II regulates cardiac Na+ channels (2006), J. Clin. Invest., 116, 3127-3138.
[Calderilla-Barbosa 2006] Calderilla-Barbosa, L.; Ortega, A.; Cisneros, B. Phosphorylation of dystrophin Dp71d by Ca2+/calmodulin-dependent protein kinase II modulates the Dp71d nuclear localization in PC12 cells (2006), J. Neurochem., 98, 713-722.
[Ishiguro 2006] Ishiguro, K.; Green, T.; Rapley, J.; Wachtel, H.; Giallourakis, C.; Landry, A.; Cao, Z.; Lu, N.; Takafumi, A.; Goto, H.; Daly, M.J.; Xavier, R.J. Ca2+/calmodulin-dependent protein kinase II is a modulator of CARMA1-mediated NF-kappaB activation (2006), Mol. Cell. Biol., 26, 5497-5508.
[Ishiguro 2007] Ishiguro, K.; Ando, T.; Goto, H.; Xavier, R. Bcl10 is phosphorylated on Ser138 by Ca2+/calmodulin-dependent protein kinase II (2007), Mol. Immunol., 44, 2095-2100.
[Solomon 2006] Solomon, P.S.; Rybak, K.; Trengove, R.D.; Oliver, R.P. Investigating the role of calcium/calmodulin-dependent protein kinases in Stagonospora nodorum (2006), Mol. Microbiol., 62, 367-381.
[Kamata 2007a] Kamata, A.; Sakagami, H.; Tokumitsu, H.; Sanda, M.; Owada, Y.; Fukunaga, K.; Kondo, H. Distinct developmental expression of two isoforms of Ca2+/calmodulin-dependent protein kinase kinases and their involvement in hippocampal dendritic formation (2007), Neurosci. Lett., 423, 143-148.
[Kamata 2007b] Kamata, A.; Sakagami, H.; Tokumitsu, H.; Owada, Y.; Fukunaga, K.; Kondo, H. Spatiotemporal expression of four isoforms of Ca2+/calmodulin-dependent protein kinase I in brain and its possible roles in hippocampal dendritic growth (2007), Neurosci. Res., 57, 86-97.
[Slonimsky 2006] Slonimsky, J.D.; Mattaliano, M.D.; Moon, J.I.; Griffith, L.C.; Birren, S.J. Role for calcium/calmodulin-dependent protein kinase II in the p75-mediated regulation of sympathetic cholinergic transmission (2006), Proc. Natl. Acad. Sci. USA, 103, 2915-2919.
[Chen 2008] Chen, G.D.; Peng, M.L.; Wang, P.Y.; Lee, S.D.; Chang, H.M.; Pan, S.F.; Chen, M.J.; Tung, K.C.; Lai, C.Y.; Lin, T.B. Calcium/calmodulin-dependent kinase II mediates NO-elicited PKG activation to participate in spinal reflex potentiation in anesthetized rats (2008), Am. J. Physiol. Regul. Integr. Comp. Physiol., 294, R487-R493.
[Grueter 2008] Grueter, C.E.; Abiria, S.A.; Wu, Y.; Anderson, M.E.; Colbran, R.J. Differential regulated interactions of calcium/calmodulin-dependent protein kinase II with isoforms of voltage-gated calcium channel beta subunits (2008), Biochemistry, 47, 1760-1767.
[Ishida 2008] Ishida, A.; Sueyoshi, N.; Shigeri, Y.; Kameshita, I. Negative regulation of multifunctional Ca2+/calmodulin-dependent protein kinases: physiological and pharmacological significance of protein phosphatases (2008), Br. J. Pharmacol., 154, 729-740.
[Wang 2008a] Wang, P.; Wang, W.P.; Sun-Zhang, W.P.; Wang, H.X.; Yan-Lou, H.X.; Fan, Y.H. Impaired spatial learning related with decreased expression of calcium/calmodulin-dependent protein kinase IIalpha and cAMP-response element binding protein in the pentylenetetrazol-kindled rats (2008), Brain Res., 1238, 108-117.
[Shimizu 2008] Shimizu, M.; Nakamura, H.; Hirabayashi, T.; Suganami, A.; Tamura, Y.; Murayama, T. Ser515 phosphorylation-independent regulation of cytosolic phospholipase A2alpha (cPLA2alpha) by calmodulin-dependent protein kinase: possible interaction with catalytic domain A of cPLA2alpha (2008), Cell. Signal., 20, 815-824.
[Matsumoto 2008a] Matsumoto, K.; Murao, K.; Imachi, H.; Nishiuchi, T.; Cao, W.; Yu, X.; Li, J.; Ahmed, R.A.; Iwama, H.; Kobayashi, R.; Tokumitsu, H.; Ishida, T. The role of calcium/calmodulin-dependent protein kinase cascade on MIP-1alpha gene expression of ATL cells (2008), Exp. Hematol., 36, 390-400.
[Gaines 2008] Gaines, P.; Lamoureux, J.; Marisetty, A.; Chi, J.; Berliner, N. A cascade of Ca(2+)/calmodulin-dependent protein kinases regulates the differentiation and functional activation of murine neutrophils (2008), Exp. Hematol., 36, 832-844.
[Masaoka 2008] Masaoka, T.; Nishi, M.; Ryo, A.; Endo, Y.; Sawasaki, T. The wheat germ cell-free based screening of protein substrates of calcium/calmodulin-dependent protein kinase II delta (2008), FEBS Lett., 582, 1795-1801.
[Perez-Garcia 2008] Perez-Garcia, M.J.; Gou-Fabregas, M.; de Pablo, Y.; Llovera, M.; Comella, J.X.; Soler, R.M. Neuroprotection by neurotrophic factors and membrane depolarization is regulated by calmodulin kinase IV (2008), J. Biol. Chem., 283, 4133-4144.
[Wang 2008c] Wang, H.; Wu, L.J.; Zhang, F.; Zhuo, M. Roles of calcium-stimulated adenylyl cyclase and calmodulin-dependent protein kinase IV in the regulation of FMRP by group I metabotropic glutamate receptors (2008), J. Neurosci., 28, 4385-4397.
[Mizutani 2008] Mizutani, A.; Kuroda, Y.; Futatsugi, A.; Furuichi, T.; Mikoshiba, K. Phosphorylation of Homer3 by calcium/calmodulin-dependent kinase II regulates a coupling state of its target molecules in Purkinje cells (2008), J. Neurosci., 28, 5369-5382.
[Backs 2008] Backs, J.; Backs, T.; Bezprozvannaya, S.; McKinsey, T.A.; Olson, E.N. Histone deacetylase 5 acquires calcium/calmodulin-dependent kinase II responsiveness by oligomerization with histone deacetylase 4 (2008), Mol. Cell. Biol., 28, 3437-3445.
[Saneyoshi 2008] Saneyoshi, T.; Wayman, G.; Fortin, D.; Davare, M.; Hoshi, N.; Nozaki, N.; Natsume, T.; Soderling, T.R. Activity-dependent synaptogenesis: regulation by a CaM-kinase kinase/CaM-kinase I/betaPIX signaling complex (2008), Neuron, 57, 94-107.
[Sanchez-Blazquez 2008] Sanchez-Blazquez, P.; Rodriguez-Munoz, M.; Montero, C.; de la Torre-Madrid, E.; Garzon, J. Calcium/calmodulin-dependent protein kinase II supports morphine antinociceptive tolerance by phosphorylation of glycosylated phosducin-like protein (2008), Neuropharmacology, 54, 319-330.
[Vibert 2008] Vibert, Y.M.; Ashraf, Q.M.; Mishra, O.P.; Delivoria-Papadopoulos, M. Mechanism of Ca2+-influx and Ca2+/calmodulin-dependent protein kinase IV activity during in utero hypoxia in cerebral cortical neuronal nuclei of the guinea pig fetus at term (2008), Neurosci. Lett., 440, 227-231.
[Zhang 2008] Zhang, G.R.; Cheng, X.R.; Zhou, W.X.; Zhang, Y.X. Age-related expression of calcium/calmodulin-dependent protein kinase II A in the hippocampus and cerebral cortex of SAMP8 mice is modulated by anti-Alzheimers disease drugs (2008), Neuroscience, 159, 308-315.
[Jiang 2008] Jiang, X.; Lautermilch, N.J.; Watari, H.; Westenbroek, R.E.; Scheuer, T.; Catterall, W.A. Modulation of CaV2.1 channels by Ca2+/calmodulin-dependent protein kinase II bound to the C-terminal domain (2008), Proc. Natl. Acad. Sci. USA, 105, 341-346.
[Deguchi 2008] Deguchi, A.; Hata, M.; Uhara, T.; Yamauchi, T. Domain structure responsible for the different properties between alpha and beta Ca2+/calmodulin-dependent protein kinase II analyzed by their chimera enzymes (2008), Brain Res., 1238, 1-11.
[Monteiro 2008] Monteiro, P.; Gilot, D.; Langouet, S.; Fardel, O. Activation of the aryl hydrocarbon receptor by the calcium/calmodulin-dependent protein kinase kinase inhibitor 7-oxo-7H-benzimidazo[2,1-a]benz[de]isoquinoline-3-carboxylic acid (STO-609) (2008), Drug Metab. Dispos., 36, 2556-2563.
[Huynh 2011] Huynh, Q.K.; Pagratis, N. Kinetic mechanisms of Ca++/calmodulin dependent protein kinases (2011), Arch. Biochem. Biophys., 506, 130-136.
[Choi 2013] Choi, Y.H.; Ann, E.J.; Yoon, J.H.; Mo, J.S.; Kim, M.Y.; Park, H.S. Calcium/calmodulin-dependent protein kinase IV (CaMKIV) enhances osteoclast differentiation via the up-regulation of Notch1 protein stability (2013), Biochim. Biophys. Acta, 1833, 69-79.
[Salzano 2012] Salzano, M.; Rusciano, M.R.; Russo, E.; Bifulco, M.; Postiglione, L.; Vitale, M. Calcium/calmodulin-dependent protein kinase II (CaMKII) phosphorylates Raf-1 at serine 338 and mediates Ras-stimulated Raf-1 activation (2012), Cell Cycle, 11, 2100-2106.
[Kukimoto-Niino 2011] Kukimoto-Niino, M.; Yoshikawa, S.; Takagi, T.; Ohsawa, N.; Tomabechi, Y.; Terada, T.; Shirouzu, M.; Suzuki, A.; Lee, S.; Yamauchi, T.; Okada-Iwabu, M.; Iwabu, M.; Kadowaki, T.; Minokoshi, Y.; Yokoyama, S. Crystal structure of the Ca2+/calmodulin-dependent protein kinase kinase in complex with the inhibitor STO-609 (2011), J. Biol. Chem., 286, 22570-22579.
[Kumar 2014] Kumar, R.; Tamuli, R. Calcium/calmodulin-dependent kinases are involved in growth, thermotolerance, oxidative stress survival, and fertility in Neurospora crassa (2014), Arch. Microbiol., 196, 295-305.
[Ding 2014] Ding, X.; Yu, Q.; Zhang, B.; Xu, N.; Jia, C.; Dong, Y.; Chen, Y.; Xing, L.; Li, M. The type II Ca2+/calmodulin-dependent protein kinases are involved in the regulation of cell wall integrity and oxidative stress response in Candida albicans (2014), Biochem. Biophys. Res. Commun., 446, 1073-1078.
[Naz 2016a] Naz, H.; Shahbaaz, M.; Bisetty, K.; Islam, A.; Ahmad, F.; Hassan, M.I. Effect of pH on the structure, function, and stability of human calcium/calmodulin-dependent protein kinase IV: combined spectroscopic and MD simulation studies (2016), Biochem. Cell Biol., 94, 221-228.
[Nafzger 2016] Nafzger, S.; Rougier, J.S. Calcium/calmodulin-dependent serine protein kinase CASK modulates the L-type calcium current (2016), Cell Calcium, 61, 10-21.
[Medvedev 2014] Medvedev, S.; Stein, P.; Schultz, R.M. Specificity of calcium/calmodulin-dependent protein kinases in mouse egg activation (2014), Cell Cycle, 13, 1482-1488.
[Fujiwara 2016] Fujiwara, Y.; Kawaguchi, Y.; Fujimoto, T.; Kanayama, N.; Magari, M.; Tokumitsu, H. Differential AMP-activated protein kinase (AMPK) recognition mechanism of Ca2+/calmodulin-dependent protein kinase kinase isoforms (2016), J. Biol. Chem., 291, 13802-13808.
[Bele 2016] Bele, T.; Fabbretti, E. The scaffold protein calcium/calmodulin-dependent serine protein kinase controls ATP release in sensory ganglia upon P2X3 receptor activation and is part of an ATP keeper complex (2016), J. Neurochem., 138, 587-597.
[Kool 2016] Kool, M.; Van De Bree, J.; Bodde, H.; Elgersma, Y.; Van Woerden, G. The molecular, temporal and region-specific requirements of the beta isoform of calcium/calmodulin-dependent protein kinase type 2 (CAMK2B) in mouse locomotion (2016), Sci. Rep., 6, 26989.
[Yamashita 2018] Yamashita, M.; Sueyoshi, N.; Yamada, H.; Katayama, S.; Senga, Y.; Takenaka, Y.; Ishida, A.; Kameshita, I.; Shigeri, Y. Characterization of CoPK02, a Ca2+/calmodulin-dependent protein kinase in mushroom Coprinopsis cinerea (2018), Biosci. Biotechnol. Biochem., 82, 1335-1343 .
[Rong 2019] Rong, J.; Pool, B.; Zhu, M.; Munro, J.; Cornish, J.; McCarthy, G.M.; Dalbeth, N.; Poulsen, R. Basic calcium phosphate crystals induce osteoarthritis-associated changes in phenotype markers in primary human chondrocytes by a calcium/calmodulin kinase 2-dependent mechanism (2019), Calcif. Tissue Int., 104, 331-343 .
[Jameel 2017] Jameel, E.; Naz, H.; Khan, P.; Tarique, M.; Kumar, J.; Mumtazuddin, S.; Ahamad, S.; Islam, A.; Ahmad, F.; Hoda, N.; Hassan, M. Design, synthesis, and biological evaluation of pyrimidine derivatives as potential inhibitors of human calcium/calmodulin-dependent protein kinase IV (2017), Chem. Biol. Drug Des., 89, 741-754 .
[Wang 2019] Wang, W.X.; Lai, F.X.; Wan, P.J.; Fu, Q.; Zhu, T.H. Molecular characterization of Ca2+/calmodulin-dependent protein kinase II isoforms in three rice planthoppers - Nilaparvata lugens, Laodelphax striatellus, and Sogatella furcifera (2019), Int. J. Mol. Sci., 20, 3014 .
[Hoda 2016] Hoda, N.; Naz, H.; Jameel, E.; Shandilya, A.; Dey, S.; Hassan, M.; Ahmad, F.; Jayaram, B. Curcumin specifically binds to the human calcium-calmodulin-dependent protein kinase IV Fluorescence and molecular dynamics simulation studies (2016), J. Biomol. Struct. Dyn., 34, 572-584 .